# Butorphanol
KEGG drug group DG00821

Class
* Neuropsychiatric agent
* DG01564  Opioid receptor agonist
* Analgesic
* DG01984  Opioid analgesics

Members
* D03197  Butorphanol (USAN/INN)
* D00837  Butorphanol tartrate (JAN/USP)  <US>

Comment
* ATC code: N02AF01
